# Etonogestrel (USAN/INN)
KEGG drug D04104
Also called: Implanon (TN); Nexplanon (TN)

[Properties]
* Formula: C22H28O2
* Exact mass: 324.2089
* Mol weight: 324.46

[Efficacy]
* Contraceptive, Progesterone receptor agonist

[Targets]
* NR3C3 (PGR)
* NR3A1 (ESR1)

[Pathways of the targets]
* Oocyte meiosis (hsa04114)
* Progesterone-mediated oocyte maturation (hsa04914)
* Estrogen signaling pathway (hsa04915)

[Interactions]
* Drug interaction

[Class]
* Hormonal agent
* DG02004  Progesterone
* DG01666  Progesterone receptor agonist

[Classification]
* Anatomical Therapeutic Chemical (ATC) classification > G GENITO URINARY SYSTEM AND SEX HORMONES > G03 SEX HORMONES AND MODULATORS OF THE GENITAL SYSTEM > G03A HORMONAL CONTRACEPTIVES FOR SYSTEMIC USE > G03AC Progestogens > G03AC08 Etonogestrel
* USP drug classification > Contraceptives > Contraceptives, Other > Etonogestrel
* Drug groups > Hormonal agent > DG02004  Progesterone
* Drug groups > Hormonal agent > DG01666  Progesterone receptor agonist
* Drug classes > Endocrine and hormonal agent > DG02004  Progesterone
* Target-based classification of drugs > Nuclear receptors > Estrogen like receptors > Estrogen receptor > NR3A1 (ESR1)
* Target-based classification of drugs > Nuclear receptors > Estrogen like receptors > 3-Ketosteroid receptor > NR3C3 (PGR)

[Comment]
* Progestin
* ATC code: G03AC08
* Product: D04104<US>
* Product (mixture): D11655<US>

[Cross-references]
* CAS: 54048-10-1
* PubChem: 47206056
* ChEBI: 50777
* LigandBox: D04104
* NIKKAJI: J76.212A
